Competitive binding to thyroid hormone carrier protein transthyretin (TTR) leading to altered amphibian metamorphosis
Adverse outcome pathway 366, AOP-Wiki. Short name: TH displacement from serum TTR leading to altered amphibian metamorphosis

Events in order:
1. Molecular initiating event: Binding, Transthyretin in serum [molecular level]
2. Key event: Displacement, Serum thyroxine (T4) from carrier protein [molecular level]
3. Key event: Increased, Free serum thyroxine (T4) [tissue level]
4. Key event: Increased, Hepatic thyroid hormone uptake/transport [tissue level]
5. Key event: Increased, Clearance of thyroxine from serum [tissue level]
6. Key event: Thyroxine (T4) in serum, Decreased [tissue level]
7. Adverse outcome: Altered, Amphibian metamorphosis [organ level]

Causal links:
- Binding, Transthyretin in serum -> Displacement, Serum thyroxine (T4) from carrier protein (adjacent, evidence moderate, quantitative understanding low)
- Displacement, Serum thyroxine (T4) from carrier protein -> Increased, Free serum thyroxine (T4) (adjacent, evidence moderate, quantitative understanding low)
- Increased, Free serum thyroxine (T4) -> Increased, Hepatic thyroid hormone uptake/transport (adjacent, evidence moderate, quantitative understanding low)
- Increased, Hepatic thyroid hormone uptake/transport -> Thyroxine (T4) in serum, Decreased (adjacent, evidence moderate, quantitative understanding low)
- Increased, Hepatic thyroid hormone uptake/transport -> Increased, Clearance of thyroxine from serum (adjacent, evidence moderate, quantitative understanding low)
- Increased, Clearance of thyroxine from serum -> Thyroxine (T4) in serum, Decreased (adjacent, evidence moderate, quantitative understanding low)
- Thyroxine (T4) in serum, Decreased -> Altered, Amphibian metamorphosis (non-adjacent, evidence high, quantitative understanding high)

Evidence for chemical initiation (Binding, Transthyretin in serum):
Rickenbacher et al (1986) provided initial direct evidence of competition for the T4 binding site using molecular modeling and binding assays using radiolabeled TH. Brouwer and van den Berg (1986) reported preferential binding of a metabolite of radiolabeled tetrachlorobiphenyl to TTR in rats (15 mg/kg, ip), using gel electrophoresis followed by HPLC analysis. Van den Berg (1990) used a competitive binding assay to assess the ability of hydroxylated chlorinated aromatic compounds to bind to radiolabeled T4. Van den Berg et al (1991) extended this work to 65 compounds from 12 different chemical groups in rats treated via a single ip dose and competitive binding assay. Chlorophenols were found to have higher affinity relative to other chlorinated aromatics, particular at higher levels of chlorination, and the combination and position of hydroxyl & chlorine atoms. {insert Figure 2/Van den Berg 1990}
Lans et al (1993) described the ability of hydroxylated metabolites of PCBs, PCDDs and PCDFs to act as competetive ligands at the TTR-T4 binding site using an in vitro binding assay. Many of the hydroxylated PCBs examined were more potent ligands than T4, as opposed to those PCDFs and PCDDs that lacked chlorine atoms substituted adjacent to hydroxyl groups. When the hydroxyl group was in the meta or para positions, a 35- to 136-fold greater potency was found relative to ortho substitutions. These results were confirmed through later competitive binding work published by Cheek et al (1999) and Chauhan et al (2000).
Weiss et al (2009) first confirmed competitive binding of TTR with perfluorinated compounds (PFCs)

Regulatory relevance (Altered, Amphibian metamorphosis):
Altered metamorphosis is a critical apical endpoint evaluated as part of regulatory test guideline studies (OECD, 2009, 2015; US EPA 2009, 2015). Measurable effects on metamorphic rates can be an indication of endocrine disruption, and more specifically thyroid disruption, due to the requirement of thyroid hormone for amphibians to undergo metamorphosis. Although this outcome is evaluated at the level of the individual organism, delayed or arrested metamorphosis can have implications toward population-level effects; however, significant effects on metamorphic rates are typically considered in a weight-of-evidence evaluation to determine a chemical's potential to cause thyroid disruption.